SAPK/JNK Signaling
Organism: Homo sapiens
SIGNOR pathway: SIGNOR-SAPK-JNKView

Stress-activated protein kinases/c-Jun NH(2)-terminal kinases (SAPK/JNK) proteins are MAPK family members that are activated by several extracellular signals (i.e. inflammatory cytokines and growth factors) and cellular stress. When activated by cellular stress the SAPK/JNK pathway induces cell death by apoptosis. The SAPK/JNK pathway also plays a physiological role in embryonic development by regulating cell survival, apoptosis, and proliferation.

Causal relations, from stimulus to outcome:
1. TNFRSF1B (Tumor necrosis factor receptor superfamily member 1B) up-regulates the activity of TRAF2 by binding.
  Evidence (PMID 8069916; Homo sapiens): Our analysis indicates that traf1 and traf2 are associated with the cytoplasmic domain of tnf-r2 in a heterodimeric complex in which traf2 contacts the receptor directly.
2. TNFRSF1B up-regulates TRAF1 by binding.
  Evidence (PMID 8069916; Homo sapiens): Traf1 interacts with tnf-r2 indirectly through heterodimer formation with traf2.
3. TNFRSF1B up-regulates TRAF1 (indirect).
  Evidence (PMID 8069916; Homo sapiens): Traf1 interacts with tnf-r2 indirectly through heterodimer formation with traf2.
4. GRB2 (Growth factor receptor-bound protein 2) up-regulates MAP4K1 by binding.
  Evidence (PMID 9891069; Homo sapiens, T-lymphocyte): The first and second proline-rich motifs containing the grb2 n-sh3-binding consensus sequence (-p-x-x-p-x-r/k-) were implicated in the binding of hpk1 to grb2.
5. SH3RF1 (E3 ubiquitin-protein ligase SH3RF1) up-regulates MAP2K4 by binding.
  Evidence (PMID 12514131; Homo sapiens, neuron): We confirmed that posh binds activated rac1 and find that it also binds all mlk family members tested and interacts with mkk4/7 as well as jnk1 and jnk2.
6. SH3RF1 up-regulates MAPK8 by binding.
  Evidence (PMID 9482736; Homo sapiens): Posh activates jnk1 in cos-1 cells.
7. SH3RF1 up-regulates MAPK8IP1 by binding.
  Evidence (PMID 16571722; Homo sapiens): We find that posh and jips directly associate with one another to form a multiprotein complex, pjac (posh-jip apoptotic complex), that includes all of the known kinase components of the pathway. Our observations indicate that this complex is required for jnk activation and cell death in response to apoptotic stimuli.
8. MAPK8 (Mitogen-activated protein kinase 8) acts, with unknown effect, on MAPK8IP1 by phosphorylation at Ser29 (FLGLHIAsPPNFRLT), Thr205 (PLKTGEQtPPHEHIC), Ser197 (DRVSRSSsPLKTGEQ), Ser15 (GLGGGAAsPPAASPF), Ser421 (DNCASVSsPYESAIG).
  Evidence (PMID 12756254; Chlorocebus aethiops, COS-7 cell): After mapping JNK-dependent JIP1 phosphorylation sites and testing their functional significance, it was observed that phosphorylation by JNK of JIP1 on Thr-103 and not other phosphorylated JIP1 residues is necessary for the regulation of DLK association with JIP1, DLK activation, and subsequent module activation. The data presented corroborates our previous observations using endogenous proteins, demonstrates that JNK binding to JIP1 is necessary for module activation, and shows that activation of JIP1-JNK module dynamics requires phosphorylation of JIP1 on Thr-103 by JNK. and Thr-205 are phosphorylated directly by JNK after JNK binds to JIP1.
9. MAPK8 up-regulates the activity of MAPK8IP1 by phosphorylation at Thr103 (LIDATGDtPGAEDDE).
  Evidence (PMID 12756254; Chlorocebus aethiops, COS-7 cell): After mapping JNK-dependent JIP1 phosphorylation sites and testing their functional significance, it was observed that phosphorylation by JNK of JIP1 on Thr-103 and not other phosphorylated JIP1 residues is necessary for the regulation of DLK association with JIP1, DLK activation, and subsequent module activation. The data presented corroborates our previous observations using endogenous proteins, demonstrates that JNK binding to JIP1 is necessary for module activation, and shows that activation of JIP1-JNK module dynamics requires phosphorylation of JIP1 on Thr-103 by JNK. and Thr-205 are phosphorylated directly by JNK after JNK binds to JIP1.
10. MAPK8 up-regulates the activity of JUN by phosphorylation at Ser73 (VGLLKLAsPELERLI), Ser63 (KNSDLLTsPDVGLLK).
  Evidence (PMID 8137421; Chlorocebus aethiops, COS-7 cell): JNK1 binds to the c-Jun transactivation domain and phosphorylates it on Ser-63 and Ser-73. The effect on AP-1 transcriptional activity results, in part, from enhanced phosphorylation of the c-Jun NH2-terminal activation domain.
  Evidence (PMID 8137421; Chlorocebus aethiops, COS cell): The jnk-mediated phosphorylation of both ser63 and ser73 within the transactivation domain of c-jun potentiates its transcriptional activity.
11. MAPK8 down-regulates YWHAZ by phosphorylation at Ser184 (FYYEILNsPEKACSL).
  Evidence (PMID 15071501; Homo sapiens; JNK1 and JNK2 are required for apoptosis of thymocites,Ser residues in the reagion between alpha-helices 7 and 8.): Jnk phosphorylated 14-3-3 at ser-184 and 14-3-3 at ser-186 both in vitro and in vivo, and such phosphorylation reduced the affinity of 14-3-3 proteins for bax
12. MAPK8 destabilizes BCL2L11 by phosphorylation at Ser69 (GPLAPPAsPGPFATR).
  Evidence (PMID 15486195; Mus musculus): Ser69 can also be phosphorylated by JNK and p38MAPK at least in vitro. Phosphorylation of BimEL on Ser69 promotes its ubiquitination.
  Evidence (PMID 18174237; Homo sapiens): Constitutive activation of the c-jun n-terminal kinase (jnk) pathway in sup-t1 cells promoted phosphorylation and degradation of bimel via the proteosome.
13. MAPK8 up-regulates ATF2 by phosphorylation at Thr71 (IVADQTPtPTRFLKN), Thr69 (SVIVADQtPTPTRFL).
  Evidence (PMID 7824938; Homo sapiens): Activating transcription factor-2 (atf2) was found to be a target of the jnk signal transduction pathway. Atf2 was phosphorylated by jnk on two closely spaced threonine residues within the nh2-terminal activation domain.
  Evidence (PMID 7737130; Homo sapiens): Stimulation of atf-2-dependent transactivation by genotoxic agents requires the presence of threonines 69 and 71 located in the n-terminal transactivation domain. These sites are the target of p54 and p46 stress-activated protein kinases (sapks) which bind to, and phosphorylate atf-2 in vitro.
14. MAPK8 up-regulates BAX (indirect).
  Evidence (PMID 15071501; Homo sapiens; JNK-mediated phosphorylation of 14-3-3 at Ser184 reduces its affinity for Bax.): We demonstrate that jnk-mediated phosphorylation of 14-3-3 induces the release of bax from 14-3-3 and triggers its translocation to the mitochondria here we demonstrate that activated jnk promotes bax translocation to mitochondria through phosphorylation of 14-3-3, a cytoplasmic anchor of bax. Phosphorylation of 14-3-3 led to dissociation of bax from this protein.
15. MAPK8 up-regulates BCL2L11 by phosphorylation at Thr116 (SCDKSTQtPSPPCQA).
  Evidence (PMID 12591950; Homo sapiens; The effect has been demonstrated using O43521-2): Here, we demonstrate that jnk phosphorylates two members of the bh3-only subgroup of bcl2-related proteins (bim and bmf) that are normally sequestered by binding to dynein and myosin v motor complexes. Phosphorylation by jnk causes release from the motor complexes
  Evidence (PMID 18498746; Homo sapiens): Jnk phosphorylates two members of the bh3-only sub of bcl2-related proteins (bim and bmf).
  Evidence (PMID 12591950; Homo sapiens): Jnk phosphorylates two members of the bh3-only sub of bcl2-related proteins (bim and bmf).
16. MAPK8 up-regulates the activity of BCL2L11 by phosphorylation at Ser77 (PGPFATRsPLFIFMR).
  Evidence (PMID 12818176; Mus musculus): Mitochondrially localized JNKs but not their upstream activators MLKs or MKKs phosphorylated BIMEL at Ser65, potentiating its cytotoxicity without altering its subcellular distribution or integration into mitochondrial membranes. JNKs specifically phosphorylate BIMEL at Ser55, 65, and/or 73
17. MAPK8 up-regulates ELK1 by phosphorylation at Ser383 (IHFWSTLsPIAPRSP).
  Evidence (PMID 8846788; Homo sapiens): However, both of these stimuli strongly activate two other mapks, jnk1 and jnk2, and stimulate elk-1 transcriptional activity and phosphorylation jnk phosphorylation sites include ser383 and ser389, the major residues whose phosphorylation is responsible for enhancement of elk-1 trascriptional activity.
18. MAPK8 down-regulates NFATC2 by phosphorylation.
  Evidence (PMID 14517246; Homo sapiens, T-lymphocyte): Jnks directly phosphorylate nuclear factor of activated t-cell (nfat) transcription factors, thus antagonizing the effects of calcium-regulated signaling through the protein phosphatase calcineurin jnk directly regulated nuclear factor of activated t-cell (nfat) activation in culture and in transgenic mice containing an nfat-dependent luciferase reporter.
19. MAPK8 up-regulates the activity of ELK1 by phosphorylation at Ser389 (LSPIAPRsPAKLSFQ).
  Evidence (PMID 7651411; Homo sapiens, HeLa cell): However, both of these stimuli strongly activate two other mapks, jnk1 and jnk2, and stimulate elk-1 transcriptional activity and phosphorylation jnk phosphorylation sites include ser383 and ser389, the major residues whose phosphorylation is responsible for enhancement of elk-1 trascriptional activity.
  Evidence (PMID 8846788; Homo sapiens, HeLa cell): We find that the JNKs are the predominant Elk-1 activation domain kinases in extracts of UV-irradiated cells and that immunopurified JNK1/2 phosphorylate Elk-1 on the same major sites recognized by ERK1/2, that potentiate its transcriptional activity.
20. MAPK8 down-regulates BCL2L11 by phosphorylation.
  Evidence (PMID 18174237; Homo sapiens, T-lymphocyte, leukemia cell): Constitutive activation of the c-jun n-terminal kinase (jnk) pathway in sup-t1 cells promoted phosphorylation and degradation of bimel via the proteosome.
21. MAP2K4 (Dual specificity mitogen-activated protein kinase kinase 4) up-regulates the activity of MAPK8 by phosphorylation at Tyr185 (TSFMMTPyVVTRYYR), Thr183 (AGTSFMMtPYVVTRY).
  Evidence (PMID 11062067; in vitro): Stress-activated protein kinase 1 (SAPK1), also called c-Jun N-terminal kinase (JNK), becomes activated in vivo in response to pro-inflammatory cytokines or cellular stresses. Its full activation requires the phosphorylation of a threonine and a tyrosine residue in a Thr-Pro-Tyr motif, which can be catalysed by the protein kinases mitogen-activated protein kinase kinase (MKK)4 and MKK7. Here we report that MKK4 shows a striking preference for the tyrosine residue (Tyr-185), and MKK7 a striking preference for the threonine residue (Thr-183) in three SAPK1/JNK1 isoforms tested (JNK1 alpha 1, JNK2 alpha 2 and JNK3 alpha 1).
  Evidence (PMID 9724739; Homo sapiens, HEK-293 cell): MKK4/7, in turn, phosphorylates JNK on residues 183 and 185 (17 –20). Activated JNK phosphorylates its substrates, c-Jun, ATF2, ELK1, and p53
22. MAP2K4 up-regulates the activity of MAP2K4 by phosphorylation at Thr261 (LVDSIAKtRDAGCRP), Ser257 (ISGQLVDsIAKTRDA).
  Evidence (PMID 9162092; in vitro): Ser221 and, to a lesser extent, Thr225 in MKK4 as necessary sites for basal and MEKK-induced autophosphorylation and activation of MKK4.
23. MAP2K4 up-regulates the activity of JUN by phosphorylation.
  Evidence (PMID 10527909; Homo sapiens): SEK1 phosphorylates and activates both p38 and c-Jun NH(2)-terminal kinase (JNK), whereas MKK3 and MKK6 selectively phosphorylate and activate p38.
24. TRAF2 (TNF receptor-associated factor 2) up-regulates TRAF1 by binding.
  Evidence (PMID 8069916; Homo sapiens): Our analysis indicates that traf1 and traf2 are associated with the cytoplasmic domain of tnf-r2 in a heterodimeric complex in which traf2 contacts the receptor directly. Traf1 interacts with tnf-r2 indirectly through heterodimer formation with traf2.
25. TRAF2 up-regulates the activity of RIPK1 by binding.
  Evidence (PMID 21232017; Mus musculus, MEF cell, macrophage): Rip1 is known to directly interact with traf2
26. TRAF2 up-regulates the activity of RIPK1 by ubiquitination at Lys377 (NEPSLQSkLQDEANY).
  Evidence (PMID 15175328; Mus musculus, MEF cell): Taken together, these data suggest that Traf2 may be the E3 ubiquitin ligase that initiates TNF-α signaling, potentially by ubiquitinating Rip1. In the absence of Traf2, TNF-alpha-induced ubiquitination of Rip1 is impaired, suggesting that Traf2 may be the E3 ubiquitin ligase responsible for the TNF-alpha-dependent, ubiquitination of Rip1. Finally, recruitment of the ubiquitinated Tak1 complex is dependent on the presence of Rip1, suggesting that Rip1 ubiquitination rather than its phosphorylation is critical in signaling.
  Evidence (PMID 18621737; Homo sapiens): Following binding to tradd, traf2 was thought to mediate non-degradative lys-63-linked polyubiquitination of rip1 via its ring e3 ligase domain. Rip1 is known to directly interact with traf2.
  Evidence (PMID 21232017; Mus musculus, MEF cell, macrophage): Following binding to tradd, traf2 was thought to mediate non-degradative lys-63-linked polyubiquitination of rip1 via its ring e3 ligase domain. Rip1 is known to directly interact with traf2.
  Evidence (PMID 9712898; Homo sapiens): Following binding to tradd, traf2 was thought to mediate non-degradative lys-63-linked polyubiquitination of rip1 via its ring e3 ligase domain. Rip1 is known to directly interact with traf2.
  Evidence (PMID 8702708; Homo sapiens, HEK-293 cell): Following binding to tradd, traf2 was thought to mediate non-degradative lys-63-linked polyubiquitination of rip1 via its ring e3 ligase domain. Rip1 is known to directly interact with traf2.
27. TRAF2 up-regulates MAP4K2 by binding.
  Evidence (PMID 9712898; Homo sapiens): Both full-lenght gck and the gck-ctd can form complexes in vivo with traf2.
28. TRAF2 up-regulates MAP3K1 by binding.
  Evidence (PMID 18635759; Homo sapiens): Traf2, ubc13, and ikkgamma were required for complex assembly and activation of mekk1 and mapk cascades.
  Evidence (PMID 10346818; Homo sapiens): Oligomerization of the traf2 effector domain results in specific binding to mekk1, a protein kinase capable of jnk, p38, and ikk activation
29. TRAF2 up-regulates the activity of MAP3K7 by ubiquitination at Lys158 (ALIHRDLkPPNLLLV).
  Evidence (PMID 20038579; Homo sapiens, HEK-293 cell): Tumor necrosis factor receptor-associated factors 2 and 6 (traf2 and -6) act as the ubiquitin e3 ligases to mediate lys63-linked tak1 polyubiquitination at the lys158 residue in vivo and in vitro. Lys(63)-linked TAK1 polyubiquitination at the Lys(158) residue is required for TAK1-mediated IKK complex recruitment.
30. TRAF2 up-regulates RIPK1.
  Evidence (PMID 10795740; Homo sapiens): We found that TNF-R1-mediated IKK activation requires both RIP and TRAF2 proteins. Although TRAF2 or RIP can be independently recruited to the TNF-R1 complex, neither one of them alone is capable of transducing the TNF signal that leads to IKK activation
31. TRAF1 (TNF receptor-associated factor 1) up-regulates TRAF2 by binding.
  Evidence (PMID 8069916; Homo sapiens): Traf1 and traf2 can form homo- and heterotypic dimers.
32. MAP4K1 (Mitogen-activated protein kinase kinase kinase kinase 1) up-regulates MAPK8 (indirect).
  Evidence (PMID 8824585; Homo sapiens): These results demonstrated that the observed jnk1 activation was from hpk1 and not from other hpkl-associated kinases or from cross-reactive kinases precipitated by anti-hpk1 antibody.
33. MAP4K1 up-regulates MAP4K1 by phosphorylation at Thr165 (ISAQIGAtLARRLSF).
  Evidence (PMID 15743830; Homo sapiens, T-lymphocyte): Activation of hematopoietic progenitor kinase 1 involves relocation, autophosphorylation, and transphosphorylation by protein kinase d1.
34. MAP4K1 up-regulates MAP3K1 by phosphorylation.
  Evidence (PMID 8824585; Homo sapiens): Hpk1 binds and phosphorylates mekk1 directly,
35. MAP4K1 up-regulates MAP3K7 (indirect).
  Evidence (PMID 10224067; Homo sapiens): These studies establish that hpk1 acts as an upstream activator for the tak1-sek-jnk1 module in relaying the tgf-_ signal into the nuclei in 293t cells.
36. MAPK8IP1 (C-Jun-amino-terminal kinase-interacting protein 1) down-regulates MAPK8 by binding.
  Evidence (PMID 10490659; Homo sapiens; JNK bound to an NH2-terminal reagion of JIP1 (residues 283 to 660).): These experiments demonstrated that 10 different jnk isoforms bound to both jip proteins.
  Evidence (PMID 15141161; Homo sapiens): The jip proteins function by aggregating components of a map kinase module (including mlk, mkk7, and jnk) and facilitate signal transmission by the protein kinase cascade. Overexpression of jip1 deactivates the jnk pathway selectively by cytoplasmic retention of jnk and thereby inhibits gene expression mediated by jnk, which occurs in the nucleus
  Evidence (PMID 9922370; Homo sapiens): The jip proteins function by aggregating components of a map kinase module (including mlk, mkk7, and jnk) and facilitate signal transmission by the protein kinase cascade. Overexpression of jip1 deactivates the jnk pathway selectively by cytoplasmic retention of jnk and thereby inhibits gene expression mediated by jnk, which occurs in the nucleus
  Evidence (PMID 18486448; Homo sapiens): The jip proteins function by aggregating components of a map kinase module (including mlk, mkk7, and jnk) and facilitate signal transmission by the protein kinase cascade. Overexpression of jip1 deactivates the jnk pathway selectively by cytoplasmic retention of jnk and thereby inhibits gene expression mediated by jnk, which occurs in the nucleus
37. MAPK8IP1 down-regulates MAP4K2 by binding.
  Evidence (PMID 10702297; Homo sapiens, HEK-293 cell): DLK mutants were used to demonstrate that a DLK leucine zipper-leucine zipper interaction is necessary for DLK dimerization and to show that DLK dimerization mediated by the leucine zipper domain is prerequisite for DLK activity and subsequent activation of stress-activated protein kinase (SAPK).
38. MAP3K7 (Mitogen-activated protein kinase kinase kinase 7) up-regulates the activity of MAP2K4 by phosphorylation.
  Evidence (PMID 9278437; Homo sapiens): Mitogen-activated protein kinase kinase 4 (mkk4)/stress-activated protein kinase/extracellular signal-regulated kinase (sek1), a dual-specificity kinase that phosphorylates and activates jnk, synergized with tak1 in activating jnk.Taken together, these results identify TAK1 as a regulator in the HPK1 --> TAK1 --> MKK4/SEK1 --> JNK kinase cascade and indicate the involvement of JNK in the TGF-beta signaling pathway.
39. MAP3K7 up-regulates the activity of MAP3K7 by phosphorylation at Ser192 (HMTNNKGsAAWMAPE), Thr178 (LKICDFGtACDIQTH), Thr184 (GTACDIQtHMTNNKG), Thr187 (CDIQTHMtNNKGSAA).
  Evidence (PMID 10702308; Homo sapiens): A mutant of TAK1 that lacks kinase activity is not phosphorylated either following IL-1 treatment or when coexpressed with TAB1, indicating that TAK1 phosphorylation is due to autophosphorylation. Furthermore, mutation to alanine of a conserved serine residue (Ser-192) in the activation loop between kinase domains VII and VIII abolishes both phosphorylation and activation of TAK1. These results suggest that IL-1 and ectopic expression of TAB1 both activate TAK1 via autophosphorylation of Ser-192.
  Evidence (PMID 20538596; in vitro): Analyses of phosphorylation site mutants of the activation segment indicate that autophosphorylation of Ser-192 precedes TAB1 phosphorylation and is followed by sequential phosphorylation of Thr-178, Thr-187, and finally Thr-184. Finally, we present a model for the chronological order of events governing TAB1-induced TAK1 autoactivation.
40. MAP3K7 up-regulates the activity of MAP2K6 by phosphorylation.
  Evidence (PMID 11460167; Homo sapiens): The activity of tak1 to phosphorylate mkk6, which activates the jnk-p38 kinase pathway, is directly regulated by k63-linked polyubiquitination
  Evidence (PMID 21902831; Homo sapiens): Tak1 can phosphorylate and activate map kinase kinase 3/6 (mkk3/6), and numerous studies have demonstrated a requirement for mkk3/6 activity in the initiation of myoblast differentiation, again in a p38-dependent manner.
41. BCL2L11 (Bcl-2-like protein 11) up-regulates the activity of BAX by binding.
  Evidence (PMID 22492984; Homo sapiens): Bim, and puma bind with high affinity to all pro-survival proteins
  Evidence (PMID 11997495; Homo sapiens, HEK-293 cell): We have shown that the interaction of the bims and bimad isoforms with bax leads to a conformational change in this protein analogous to that triggered by the bh3-only protein bid.We find short peptides representing the alpha-helical bh3 domains of bid or bim are capable of inducing oligomerization of bak and bax to release cytochrome.
  Evidence (PMID 17289999; Homo sapiens): Contrary to the direct-activation model, we show that Bax and Bak can mediate apoptosis without discernable association with the putative BH3-only activators (Bim, Bid, and Puma), even in cells with no Bim or Bid and reduced Puma. Our results indicate that BH3-only proteins induce apoptosis at least primarily by engaging the multiple pro-survival relatives guarding Bax and Bak
  Evidence (PMID 12242151; Mus musculus): We find short peptides representing the alpha-helical BH3 domains of BID or BIM are capable of inducing oligomerization of BAK and BAX to release cytochrome c.
42. JUN (Transcription factor Jun) down-regulates the activity of SMAD3 by binding.
  Evidence (PMID 10871633; Homo sapiens): These results indicate that interaction between Smad3 and c-Jun may repress Smad3 transcriptional activity.
43. BAX (Apoptosis regulator BAX) up-regulates the activity of BAX by binding.
  Evidence (PMID 10629050; Homo sapiens; Following Bid-induced conformational change): Following bid-induced conformational change, bax oligomerizes and inserts tightly within the outer mitochondrial membrane. The integration of bax in the outer mitochondrial membrane is followed by cytochrome crelease
44. MAP4K2 (Mitogen-activated protein kinase kinase kinase kinase 2) up-regulates the activity of MAP4K2 by phosphorylation at Ser170 (ASVAKRRsFIGTPYW).
  Evidence (PMID 37595580; Homo sapiens, HEK-293A cell): MAP4K2 is autophosphorylated at S170 for activation
45. MAP4K2 up-regulates MAP3K1 by binding.
  Evidence (PMID 9712898; Homo sapiens): The mekk1 associated with the gck carboxyl terminus is catalytically active.
46. MAP3K1 (Mitogen-activated protein kinase kinase kinase 1) up-regulates the activity of MAP2K4 by phosphorylation at Thr261 (LVDSIAKtRDAGCRP).
  Evidence (PMID 9712898; Homo sapiens): The gck-ctd-mekk1 interaction is sufficiently stable to support mekk1 s phosphorylation of its substrate, sek1
  Evidence (PMID 9712898; Homo sapiens): The gck-ctd-mekk1 interaction is sufficiently stable to support mekk1 s phosphorylation of its substrate, SEK1
47. MAP3K1 up-regulates MAP2K6 by phosphorylation at Thr211 (LVDSVAKtIDAGCKP).
  Evidence (PMID 9712898; Homo sapiens): Both wild type and kinase-inactive mutant rip immunoprecipitates can active mkk6 in vitrohe sapks are activated by at least two meks, sapk/erk kinase-1 (sek1, also called mapk-kinase (mkk)) and mkk7
48. RIPK1 (Receptor-interacting serine/threonine-protein kinase 1) up-regulates the activity of MAP3K7 by binding.
  Evidence (PMID 21133840; Homo sapiens): RIP-1 recruitment of MEKK-3 and transforming growth factor-beta (TGFbeta)-activated kinase (TAK1) subsequently activates the IKK (inhibitor of κB kinase) complex
49. RIPK1 up-regulates the activity of RIPK1 by phosphorylation at Ser161 (IADLGLAsFKMWSKL), Ser20 (KSSDFLEsAELDSGG), Ser14 (LNVIKMKsSDFLESA), Ser15 (NVIKMKSsDFLESAE), Ser166 (LASFKMWsKLNNEEH).
  Evidence (PMID 18408713; in vitro): These data suggest that Ser14/15, Ser20, Ser161 and Ser166 represent autophosphorylation sites in vitro, detected in the RIP1 kinase assay (Fig. 1)
50. RIPK1 up-regulates the activity of MAP3K1 by phosphorylation at Ser970 (HSQCLNSsPLSHHSQ).
  Evidence (PMID 11369754; Homo sapiens): These findings strongly suggest that rip phosphorylates mekk1 at ser-957 and ser-994.
51. RIPK1 up-regulates MAP3K1 by phosphorylation.
  Evidence (PMID 11369754; Homo sapiens): These findings strongly suggest that rip phosphorylates mekk1 at ser-957 and ser-994.
52. MAP2K6 (Dual specificity mitogen-activated protein kinase kinase 6) up-regulates the activity of MAP2K6 by phosphorylation.
  Evidence (PMID 10347227; Homo sapiens, HEK-293 cell): However, the autocatalytic activities of both mkk6 and mkk7 were enhanced by their coexpression with either mekk3 or mekk2.
53. MAP2K6 up-regulates CRK by phosphorylation.
  Evidence (PMID 8663074; Homo sapiens): Mapkk6 was shown to phosphorylate and specifically activate the p38/mpk2 sub-family of the mitogen-activated protein kinase superfamily.
54. SMAD3 (SMAD family member 3) up-regulates the activity of SMAD3 by binding.
  Evidence (PMID 9670020; Chlorocebus aethiops): Smad2 and Smad3 form homo-oligomers upon phosphorylation by the constitutively active TGF-beta type I receptor, and this oligomerization does not require Smad4
55. CRK (Adapter molecule crk) up-regulates MAP4K1 by binding.
  Evidence (PMID 9891069; Homo sapiens, T-lymphocyte; HPK1 phosphorylated Crk mainly on threonine and weakly on serine): We found that hpk1 interacted with crk and crkl adaptor proteins in vitro and in vivo and that the proline-rich motifs within hpk1 were involved in the differential interaction of hpk1 with the crk proteins and grb2. Crk and crkl not only activated hpk1 but also synergized with hpk1 in the activation of jnk.

Genes: ATF2, BAX, BCL2L11, CRK, ELK1, GRB2, JUN, MAP2K4, MAP2K6, MAP3K1, MAP3K7, MAP4K1, MAP4K2, MAPK8, MAPK8IP1, NFATC2, RIPK1, SH3RF1, SMAD3, TNFRSF1B, TRAF1, TRAF2, YWHAZ